kif22 (ZFIN:ZDB-GENE-080204-34)
Organism: Danio rerio
Type: Gene Ontology causal activity model

Annotated activities:
- kif22 acts causally upstream of or within somitogenesis [mutant phenotype: PMID 22566537]
- kif22 acts causally upstream of or within eye morphogenesis [mutant phenotype: PMID 22566537]
- kif22 acts causally upstream of or within axonogenesis [mutant phenotype: PMID 22566537]
- kif22 acts causally upstream of or within brain development [mutant phenotype: PMID 22566537]
- kif22 acts causally upstream of or within thigmotaxis [mutant phenotype: PMID 22566537]
- kif22 acts causally upstream of or within central nervous system projection neuron axonogenesis [mutant phenotype: PMID 22566537]
- kif22 has protein binding [physical interaction: PMID 20143133]